EC 5.1.3.37: mannuronan 5-epimerase

Reaction catalysed:
- [(1->4)-beta-D-mannuronosyl](n) = [alginate](n)
Other names: alginate epimerase; C(5)-mannuronan epimerase; mannuronan C-5-epimerase
Comments:
- The enzyme epimerizes the C-5 bond in some beta-D-mannuronate residues in mannuronan, converting them to alpha-L-guluronate residues, and thus modifying the mannuronan into alginate.
- It is found in brown algae and alginate-producing bacterial species from the Pseudomonas and Azotobacter genera.
Class: Isomerases (EC 5.-.-.-) > Racemases and epimerases (EC 5.1.-.-) > Acting on carbohydrates and derivatives (EC 5.1.3.-)
Rhea reactions: [(1->4)-beta-D-mannuronosyl](n) = [alginate](n) (RHEA:45572)
Cofactors recorded on its proteins: Ca(2+) (7)
Pathways recorded on its proteins:
- Glycan biosynthesis; alginate biosynthesis (12)

Swiss-Prot proteins (12 in 5 organisms):
- Azotobacter vinelandii: algE1 (Q44494), algE2 (Q44495), algE3 (Q44496), algE4 (Q44493), algE5 (Q44492), algE6 (Q9ZFH0), algE7 (Q9ZFG9), algG (P70805)
- Pseudomonas aeruginosa (strain ATCC 15692 / DSM 22644 / CIP 104116 / JCM 14847 / LMG 12228 / 1C / PRS 101 / PAO1): algG (Q51371)
- Pseudomonas fluorescens: algG (P59828)
- Pseudomonas putida (strain ATCC 47054 / DSM 6125 / CFBP 8728 / NCIMB 11950 / KT2440): algG (Q88NC9)
- Pseudomonas syringae pv. tomato (strain ATCC BAA-871 / DC3000): algG (Q887Q3)
